RHOH: pathway-derived functional interactions
Reactome functional interaction network. Organism: Homo sapiens.

RHOH is acted on by [expression control] BATF, EBF1, EP300, FOXA2, IRF4, MEF2A, MEF2C, NFKB1, PAX5, POU2F2, RAD21, SP1, SPI1, SRF.
RHOH is functionally linked, without direction, to [same complex, shared input] ARHGDIA, ARHGDIB, ARHGDIG, CSK, LCK, PAK1, PAK2, PAK4, PAK5, PAK6, ZAP70.